# formate dehydrogenase-O

Organism: Escherichia coli K-12

## Subunits
Formate dehydrogenase-O major subunit (fdoG, UniProt P32176), EC 1.2.1.2. Involved in formate dehydrogenase (NAD+) activity. Allows to use formate as major electron donor during aerobic respiration. Subunit alpha possibly forms the active site.
Formate dehydrogenase-O iron-sulfur subunit (fdoH, UniProt P0AAJ5). Involved in electron carrier activity. Allows to use formate as major electron donor during aerobic respiration. The beta chain is an electron transfer unit containing 4 cysteine clusters involved in the formation of iron- sulfur centers. Electrons are transferred from the gamma chain to the molybdenum cofactor of the alpha subunit.
Formate dehydrogenase, cytochrome b556(fdo) subunit (fdoI, UniProt P0AEL0). Involved in respiratory electron transport chain. Allows to use formate as major electron donor during aerobic respiration. Subunit gamma is probably the cytochrome b556(FDO) component of the formate dehydrogenase.

## Transport
Formic acid [Periplasmic Space] + menaquinone-8 [Inner Membrane] + Electron [Inner Membrane] + Hydrogen Ion [Cytosol] => Carbon dioxide [Periplasmic Space] + Hydrogen Ion [Periplasmic Space] + Menaquinol 8 [Inner Membrane]; enzyme in Inner Membrane